Pathway figure: Amino acid biosynthesis pathway and related gene expression in tea plants
Paper: Multi-omics analysis reveals the regulatory mechanism of shading on quality-related metabolites in Camellia sinensis cv. Lifeng. Xiaojun Niu, et al. Food Chem (Oxf). 2025 Dec;11(NA). PMC12593660, F4

Caption: The amino acid biosynthesis pathway and related gene expression in tea plants. (A) The biosynthesis pathway of major amino acid in tea plants. (B) Heat map of detected genes in amino acid biosynthesis pathway of transcriptome data
